Fumarate (cpd00106) in ModelSEED biochemistry

formula C4H2O4, charge -2, mass 114.0; SMILES O=C([O-])/C=C/C(=O)[O-]; InChIKey VZCYOOQTPOCHFL-OWOJBTEDSA-L

Synonyms: (2E)-but-2-enedioate; (E)-2-butenedioic acid, ion(2-); Fumaric acid; fum; fumaric acid; trans-Butenedioic acid

KEGG C00122; MetaCyc FUM; ChEBI 29806; BiGG fum

Formed in:
- L-Aspartate <=> NH3 + Fumarate (rxn00347, EC 3.5.1.38, 4.3.1.1)
- L-Malate <=> H2O + Fumarate (rxn00799, EC 4.2.1.2)
- Adenylosuccinate <=> AMP + Fumarate (rxn00800, EC 4.3.2.2)
- H2O + 3-Fumarylpyruvate => Pyruvate + H+ + Fumarate (rxn00801, EC 3.7.1.-, 3.7.1.20)
- L-Argininosuccinate <=> L-Arginine + Fumarate (rxn00802, EC 4.3.2.1)
- Maleate <=> Fumarate (rxn00803, EC 5.2.1.1)
- Carboxymethyloxysuccinate => Fumarate + Glycolate (rxn00981, EC 4.2.99.12)
- H2O + Fumarylacetoacetate => H+ + Fumarate + Acetoacetate (rxn00993, EC 3.7.1.2)
- SAICAR <=> Fumarate + AICAR (rxn03136, EC 4.3.2.2)
- H2O + 2-Hydroxy-6-ketononatrienedioate => H+ + Fumarate + Oxopent-4-enoate (rxn04604, EC 3.7.1.-, 3.7.1.14)
- H+ [outside] + Fumarate [outside] <=> H+ [inside] + Fumarate [inside] (rxn05561, EC 2.A.56.-.-)
- Succinate + A <=> Fumarate + AH2 (rxn05836, EC 1.3.99.1)
- Succinate + Q <=> Fumarate + QH2 (rxn06109, EC 1.3.5.1)
- 2 H+ [outside] + Fumarate [outside] <=> 2 H+ [inside] + Fumarate [inside] (rxn08542)
- 3 H+ [outside] + Fumarate [outside] <=> 3 H+ [inside] + Fumarate [inside] (rxn08543)
- Fumarate [inside] <=> Fumarate [outside] (rxn08544)
- Succinate + Ubiquinone-8 => Fumarate + Ubiquinol-8 (rxn09272, EC 1.3.5.1, 1.3.99.1)
- Succinate [inside] + Fumarate [outside] <=> Succinate [outside] + Fumarate [inside] (rxn09273)
- Succinate + Ubiquinone-6 => Fumarate + Ubiquinol-6 (rxn09417, EC 1.3.5.1)
- H+ [outside] + Fumarate [inside] <=> H+ [inside] + Fumarate [outside] (rxn10901)
- H+ [outside] + Fumarate [third compartment] <=> H+ [inside] + Fumarate [inside] (rxn12423)
- Succinate + mql7 <=> Fumarate + Menaquinol (rxn16332, EC 1.3.5.4)
- 2-({5-cyano-7-[(1S,2S,3R,4R)-2,3-dihydroxy-4-[(phosphonatooxy)methyl]cyclopentyl]-3H,4H-pyrrolo[2,3-d]pyrimidin-4-yl}amino)butanedioate <=> Fumarate + toyocamycin phosphate (rxn22471, EC 4.3.2.-)
- H2O + Maleylpyruvate => Pyruvate + H+ + Fumarate (rxn23629, EC 3.7.1.-)
- canavaninosuccinate <=> Fumarate + Canavanine (rxn23778, EC 4.3.2.1)
- Succinate + Acceptor <=> Fumarate + Donor-H2 (rxn27226, EC 1.3.99.1)
- Succinate + Ubiquinones <=> Fumarate + Ubiquinols (rxn27229, EC 1.3.5.1)
- N(omega)-(L-Arginino)succinate <=> L-Arginine + Fumarate (rxn29990, EC 4.3.2.1)
- Fumarylacetoacetate => Fumarate + Acetoacetate (rxn30672)
- Succinate <=> 2 H+ + Fumarate (rxn33444, EC 1.3.5.1)
- Arginosuccinate <=> Fumarate + Amino acid(Arg-) (rxn33989, EC 4.3.2.1)
- Succinate + Ubiquinone-9 => Fumarate + ubiquinol(9) (rxn37562, EC 1.3.5.1)
- Succinate + Ubidecarenone => Fumarate + ubiquinol(10) (rxn37563, EC 1.3.5.1)
- Succinate + Ubiquinone-8 <=> Fumarate + ubiquinol(8) (rxn37641, EC 1.3.5.1)
- Succinate + coenzyme-Q7 => Fumarate + ubiquinol(7) (rxn38991, EC 1.3.5.1)
- Succinate + C15602 <=> Fumarate + p-Hydroquinone (rxn39326)
- Succinate + ETR-Quinones <=> Fumarate + ETR-Quinols (rxn41717)
- H2O + 2-Hydroxy-6-ketononatrienedioate => H+ + Fumarate + (2Z)-2-hydroxypenta-2,4-dienoate (rxn42019, EC 3.7.1.14)
- 4-(beta-D-ribofuranosyl)-N-succinylaminobenzene 5'-phosphate <=> Fumarate + 4-(beta-D-ribofuranosyl)aminobenzene-5'-phosphate (rxn46469, EC 4.3.2.-)
- Succinate + Q <=> Fumarate + Ubiquinol-6 (rxn48571, EC 1.3.5.1)
- Succinate + a ubiquinone <=> Fumarate + a ubiquinol (rxn48854)
- Succinate + Sulfur-Acceptors <=> 2 H+ + Fumarate + Donor-H2 (rxn49058)
- N(6)-(1,2-dicarboxyethyl)-AMP <=> AMP + Fumarate (rxn49099)
- Succinate + a menaquinone <=> Fumarate + a menaquinol (rxn49806)
- Succinate + a_quinone <=> Fumarate + a quinol (rxn51194)
- (2S)-2-amino-2'-deoxyadenylo-succinate <=> Fumarate + dZMP (rxn56363)
- H+ + 2-nitrobutanedioate <=> Nitrite + Fumarate (rxn56652)
- Succinate [inside] + Ubiquinones [outside] <=> Fumarate [inside] + Ubiquinols [outside] (rxn58539)
- Succinate [inside] + ETR-Quinones [outside] <=> Fumarate [inside] + ETR-Quinols [outside] (rxn58573)
- L-Aspartate [outside] + Fumarate [inside] <=> L-Aspartate [inside] + Fumarate [outside] (rxn58629)
- Succinate [inside] + Ubiquinone-6 [outside] => Fumarate [inside] + Ubiquinol-6 [outside] (rxn58717)
- Succinate [inside] + Rhodoquinones [outside] <=> Fumarate [inside] + Rhodoquinols [outside] (rxn58821)
- H+ + 2-nitrobutanedioate <=> Nitrite + Fumarate (rxn58895)
Consumed in:
- NADH + H+ + Fumarate => NAD + Succinate (rxn00284, EC 1.3.1.6)
- Fumarate + FADH2 => FAD + Succinate (rxn00288, EC 1.3.99.1)
- Fumarate + Toluol <=> Benzylsuccinate (rxn03877, EC 4.1.99.11)
- Fumarate + 2-Methylnaphthalene <=> Naphthyl-2-methyl-succinic acid (rxn04712, EC 4.1.99.-)
- L-Aspartate + Fumarate <=> Succinate + Iminoaspartate (rxn08168, EC 1.4.3.16)
- Fumarate + Menaquinol 8 => Succinate + Menaquinone 8 (rxn08527, EC 1.3.99.1)
- Fumarate + 2-Demethylmenaquinol 8 <=> Succinate + 2-Demethylmenaquinone 8 (rxn08528, EC 1.3.99.1)
- 3 Fumarate + ProtoporphyrinogenIX <=> 3 Succinate + Protoporphyrin (rxn09180, EC 1.3.3.4)
- Fumarate [outside] + FADH2 [inside] => FAD [inside] + Succinate [outside] (rxn09753)
- Fumarate + Menaquinol6 => Succinate + Menaquinone6 (rxn10619)
- Fumarate + S-Dihydroorotate => Succinate + Orotate (rxn13251, EC 1.3.98.1)
- Fumarate [inside] + mql7 [outside] <=> Succinate [inside] + Menaquinone 7 [outside] (rxn13706, EC 1.3.99.1)
- Fumarate [inside] + methymenaquinol 7 [outside] <=> Succinate [inside] + methylmenaquinone 7 [outside] (rxn13707, EC 1.3.99.1)
- Fumarate + Menaquinols <=> Succinate + Menaquinones (rxn20745, EC 1.3.5.4)
- Fumarate + m-Xylene <=> (3-methylbenzyl)succinate (rxn25560)
- 2 H+ + Fumarate + 2 e- <=> Succinate (rxn26154)
- H2O [inside] + Fumarate [outside] <=> L-Malate [outside] (rxn30674)
- Fumarate + CoM + HTP <=> Succinate + CoM-S-S-CoB (rxn40405, EC 1.3.4.1, 1.3.98.2)
- Fumarate + Rhodoquinols <=> Succinate + Rhodoquinones (rxn41190, EC 1.3.5.4)
- ATP + Fumarate + L-2,3-Diaminopropionate <=> PPi + AMP + N3-fumaramoyl-L-2,3-diaminopropanoate (rxn46045, EC 6.3.2.46)
- Fumarate + Caldariellaquinol => Succinate + caldariellaquinone (rxn46068)
- Fumarate + Toluol <=> 2-benzylsuccinate (rxn48616)
- Fumarate + MKH2-7 => Succinate + Menaquinone 7 (rxn50248)
- Fumarate + 8-methylmenaquinol-6 => Succinate + 8-methylmenaquinone-6 (rxn53214)
- Fumarate + L-cysteinyl-[protein] <=> S-(2-succinyl)-L-cysteinyl-[protein] (rxn54674)
- L-Cysteine + Fumarate => S-(2-succino)-L-cysteine (rxn55413)
- Fumarate [inside] + MKH2-9 [outside] => Succinate [inside] + MK-9 [outside] (rxn58398)
- 2 H+ [inside] + Fumarate [inside] + MKH2-9 [inside] => Succinate [inside] + 2 H+ [outside] + MK-9 [inside] (rxn58495)
- 2 H+ [inside] + Fumarate [inside] + Menaquinols [inside] <=> Succinate [inside] + 2 H+ [outside] + Menaquinones [inside] (rxn58562)
- Fumarate [inside] + Menaquinols [outside] <=> Succinate [inside] + Menaquinones [outside] (rxn58610)
- Fumarate [outside] + Plastoquinol-9 [inside] => Succinate [outside] + Plastoquinone A [inside] (rxn58766)
- GSH + Fumarate <=> S-(2-succinyl)-glutathione (rxn58812)
- Fumarate [inside] + Caldariellaquinol [outside] => Succinate [inside] + caldariellaquinone [outside] (rxn58857)
- 2 H+ [inside] + Fumarate [inside] + 2 e- [outside] <=> Succinate [inside] (rxn59215)
- 2 H+ [outside] + Fumarate [outside] + 2 e- [inside] <=> Succinate [outside] (rxn59236)